# Peptidoglycan(N-acetyl-D-glucosamine)
KEGG compound C04394
Also called: Peptideglycan(N-acetyl-D-glucosamine)

[Properties]
  Formula: (C19H30N3O11R)n

[Reactions]
  Peptidoglycan(N-acetyl-D-glucosamine) + n H2O <=> Peptidoglycan-D-glucosamine + n Acetate (R09721, EC 3.5.1.104)

[Comment]
  Generic compound in reaction hierarchy
  R = tetrapeptide, pentapeptide or cross-linked peptide

[Cross-references]
  PubChem: 7033
  ChEBI: 8006
  J-GLOBAL: J2.750.483C
